Taurine and hypotaurine metabolism in an organism that the file does not name
Subsystem of OptFlux repository model iCyp752, a genome-scale metabolic model of an organism that the file does not name. It holds 2 reactions and 2 genes.
The model file names no subsystems; reactions are grouped by the subsystem or pathway that their identifiers have in BiGG, VMH, KEGG or MetaCyc, so a group may be only a fragment of its pathway.

reaction | equation | compartment | EC | gene rule | PMID
rxn00173: Acetyl-CoA:orthophosphate acetyltransferase | Phosphate + Acetyl-CoA ⇌ CoA + Acetylphosphate | cytosol | 2.3.1.8 | PCC8801_3476 | -
rxn00225: ATP:acetate phosphotransferase | ATP + Acetate ⇌ ADP + Acetylphosphate | cytosol | 2.7.2.1 | PCC8801_3887 | -